rad21a (ZFIN:ZDB-GENE-030131-994)
Organism: Danio rerio
Type: Gene Ontology causal activity model

Annotated activities:
- rad21a acts causally upstream of or within heart looping [mutant phenotype: PMID 26420840]
- rad21a acts causally upstream of or within blood circulation [mutant phenotype: PMID 26420840]
- rad21a acts causally upstream of or within atrioventricular valve morphogenesis [mutant phenotype: PMID 26420840]
- rad21a acts causally upstream of or within regulation of transcription by RNA polymerase II [mutant phenotype: PMID 22633399]
- rad21a acts causally upstream of or within heart development [mutant phenotype: PMID 26420840]
- rad21a acts causally upstream of or within positive regulation of endopeptidase activity [mutant phenotype: PMID 21637801]
- rad21a acts causally upstream of or within pharyngeal system development [mutant phenotype: PMID 26420840]
- rad21a acts causally upstream of or within ventriculo bulbo valve morphogenesis [mutant phenotype: PMID 26420840]
- rad21a acts causally upstream of or within enteric nervous system development [genetic interaction, mutant phenotype: PMID 25575569]
- rad21a acts causally upstream of or within mitotic sister chromatid cohesion [mutant phenotype: PMID 17567667]
- rad21a acts causally upstream of or within embryonic viscerocranium morphogenesis [mutant phenotype: PMID 25378554]
- rad21a has sequence-specific DNA binding [direct assay: PMID 20553708]